Kinetic measurements of one enzymatic reaction
Rhodococcus erythropolis: NDMA-dependent alcohol dehydrogenase (EC 1.1.99.36), P81747. Source: Nicotinoprotein (NADH-containing) alcohol dehydrogenase from Rhodococcus erythropolis DSM 1069: an efficient catalyst for coenzyme-independent oxidation of a broad spectrum of alcohols and the interconversion of alcohols and aldehydes (PMID 10784035).
  forward direction; rate law Allosteric feedback inhibition; pH 7, 20 °C; Ki(2-Phenylbutan-1-ol) 0.0019 M, concentration(N,N-Dimethyl-4-nitrosoaniline) 2.8e-05 M, Km(2-Phenylbutan-1-ol) 0.0002 M, Vmax 2.167e-05 mol s^-1 g^-1, concentration(2-Phenylbutan-1-ol) 1e-06 to 0.2 M, Vmax/Km(2-Phenylbutan-1-ol) 108.3 s^-1 g^-1

Reaction: N,N-Dimethyl-4-nitrosoaniline + 2-Phenylbutan-1-ol <-> 4-(Hydroxylamino)-N,N-dimethylaniline + 2-Phenylbutyraldehyde (SABIO-RK)